A KEGG ortholog group

Pathways:
- Osteoclast differentiation (map04380)
- TNF signaling pathway (map04668)
- Growth hormone synthesis, secretion and action (map04935)

Diseases:
- Mycosis fungoides (H01463)

Functional classification:
- KEGG Orthology (KO) > Brite Hierarchies > Protein families: genetic information processing > Transcription factors
- Transcription factors > Eukaryotic type > Basic leucine zipper (bZIP) > AP-1(-like) components, Jun

The ortholog described above: transcription factor jun-B
KEGG ortholog K09028
Symbol: JUNB

Genes in model organisms:
- Homo sapiens (human): JUNB
- Mus musculus (house mouse): Junb
- Rattus norvegicus (rat): Junb
- Danio rerio (zebrafish): junbb, junba

References:
- Nomura N et al. Isolation of human cDNA clones of jun-related genes, jun-B and jun-D. Nucleic Acids Res 18:3047-8 (1990) PMID:2112242
